ext2 (ZFIN:ZDB-GENE-041124-3)
GO-CAM causal activity model. Organism: Danio rerio.

Annotated activities:
- ext2 has N-acetylglucosaminyl-proteoglycan 4-beta-glucuronosyltransferase activity [PMID 15603738]
- ext2 acts causally upstream of or within cartilage development [PMID 18654627]
- ext2 acts causally upstream of or within ossification [PMID 22253766]
- ext2 acts causally upstream of or within regulation of axon extension [PMID 15603738]
- ext2 acts causally upstream of or within embryonic pectoral fin morphogenesis [PMID 16221725]
- ext2 acts causally upstream of or within sensory neuron axon guidance [PMID 22326027]
- ext2 acts causally upstream of or within positive regulation of fibroblast growth factor receptor signaling pathway [PMID 16221725]
- ext2 acts causally upstream of or within heparan sulfate proteoglycan biosynthetic process [PMID 22869369]
- ext2 acts causally upstream of or within proteoglycan biosynthetic process [PMID 21294126]
- ext2 acts causally upstream of or within thymus development [PMID 28148688]
- ext2 acts causally upstream of or within fibroblast growth factor receptor signaling pathway [PMID 10976049]
- ext2 acts causally upstream of or within chondroitin sulfate proteoglycan biosynthetic process [PMID 22869369]
- ext2 acts causally upstream of or within osteoblast differentiation [PMID 18654627]
- ext2 acts causally upstream of or within pectoral fin development [PMID 9007245]
- ext2 acts causally upstream of or within skeletal system development [PMID 18654627]
- ext2 acts causally upstream of or within extracellular matrix organization [PMID 21506131]
- ext2 acts causally upstream of or within posterior lateral line neuromast primordium migration [PMID 25600875]
- ext2 acts causally upstream of or within retinal ganglion cell axon guidance [PMID 9007260]
- ext2 acts causally upstream of or within pectoral fin morphogenesis [PMID 15603738]
- ext2 acts causally upstream of or within odontogenesis [PMID 22253766]